EC 3.4.21.38: coagulation factor XIIa (BRENDA) (part 3 of 3)
Reaction: selective cleavage of Arg-/-Ile bonds in factor VII to form factor VIIa and factor XI to form factor XIa

Protein in Bos taurus: studied in [Davie 1979, Fujikawa 1977, Kisiel 1977, Kurachi 1977, Fujikawa 1988, Vogler 2009]
Natural substrates and products in Bos taurus: factor VII + H2O -> ? (enzyme is involved in the blood coagulation cascade) [Davie 1979]; factor XI + H2O -> ? (enzyme is involved in the blood coagulation cascade) [Davie 1979]
Substrates and products in Bos taurus: benzoyl arginine ethyl ester + H2O -> benzoyl-Arg + ethanol [Davie 1979]; factor VII + H2O -> factor VIIa [Davie 1979, Kisiel 1977]; factor XI + H2O -> factor XIa + ? [Davie 1979, Fujikawa 1988]; N-benzoyl-L-Phe-L-Val-L-Arg-4-nitroanilide + H2O -> ? [Davie 1979, Fujikawa 1977]; plasminogen proactivator + H2O -> ? [Davie 1979]; prekallikrein + H2O -> ? [Davie 1979, Fujikawa 1988]; tosyl arginine methyl ester + H2O -> tosyl-Arg + methanol [Davie 1979, Fujikawa 1977]; factor XI + H2O cleavage of an internal peptide bond in each of the two precursor chains; products: factor XIa + [Kurachi 1977]; factor VII + H2O -> factor VIIa (bovine factor VII, a single Arg-Ile bond in factor VII is cleaved and the single chain form of factor VII is converted into a two-chain molecule) [Fujikawa 1988]; surface-catalyzed conversion of the blood zymogen factor XII, i.e. FXII or Hageman factor, to the enzyme FXIIa vis autoactivation is not specific for anionic surfaces. Surface activation is moderated by the protein composition of the fluid phase in which FXII autoactivation occurs by what appears to be a protein adsorption-competition effect. Contact activation of plasma coagulation is potentiated by assembly of activation-complex proteins, i.e. FXII, FXI, prekallikrein, and high-molecular-weight kininogen, directly onto activating surfaces (procoagulants) through specific protein/surface interactions, method evaluation, modelling and value of modeling hypotheticals, adsorption and coagulation kinetics, overview [Vogler 2009]; prekallikrein + H2O -> kallikrein + kallikrein prepeptide [Vogler 2009]
Activators (+) in Bos taurus: kaolin (required for maximal activity) [Fujikawa 1977]; plasma kallikrein (factor XII is activated by plasma kallikrein in the presence of kaolin and high molecular weight kininogen stimulates the activation 4fold to 5fold. Factor XII is also activated by plasma kallikrein in the presence of vesicles of acidic lipids, such as sulfatides, ganglioside, stearic acid, and cholesterol sulfate) [Fujikawa 1988]
Inhibitors (-) in Bos taurus: antithrombin III (inhibition is accelerated 300fold to 500fold by the addition of heparin, heparin alone has no effect) [Davie 1979]; C1 esterase inhibitor [Davie 1979]; diisopropyl phosphofluoridate [Davie 1979]; Lima bean trypsin inhibitor [Davie 1979]; phenyl methylsulfonyl fluoride [Davie 1979]; antithrombin III (inhibition is accelerated 300fold to 500fold by the addition of heparin, heparin alone has no effect; inhibitor is bound to the light chain of the enzyme which contains the active-site Ser residue) [Fujikawa 1977]; diisopropyl phosphofluoridate (inhibitor is bound to the light chain of the enzyme which contains the active-site Ser residue) [Fujikawa 1977]
Localisation in Bos taurus: extracellular [Vogler 2009]
Source tissue in Bos taurus: blood plasma [Fujikawa 1977]; blood [Vogler 2009]
Post-translational modification in Bos taurus: proteolytic modification (the conversion of factor XII to factor XIIa is due to the cleavage of a specific internal Arg-Val peptide bond) [Davie 1979, Fujikawa 1977]
Subunits in Bos taurus: dimer (1 * 28000 + 1 * 46000, heavy chain and light chain held together by disulfide bonds) [Davie 1979]; dimer (1 * 31000 + 1 * 52000, SDS-PAGE) [Fujikawa 1977]
Molecular weight in Bos taurus: amino acid sequence of the heavy chain, the active site region contains Asp-Ala-Cys-Gln-Gly-Asp-Ser-Gly-Gly sequence [Davie 1979]; 28000 Da (1 * 28000 + 1 * 46000, heavy chain and light chain held together by disulfide bonds) [Davie 1979]; 46000 Da (1 * 28000 + 1 * 46000, heavy chain and light chain held together by disulfide bonds) [Davie 1979]; 31000 Da (1 * 31000 + 1 * 52000, SDS-PAGE) [Fujikawa 1977]; 52000 Da (1 * 31000 + 1 * 52000, SDS-PAGE) [Fujikawa 1977]; 74000 Da (sedimentation equilibrium centrifugation) [Fujikawa 1977]
Application in Bos taurus: synthesis (the enzyme is used for preparation of factor Xia and plasma kallikrein) [Fujikawa 1988]
Names used in Bos taurus: factor XIIa [Vogler 2009]; FXIIa [Vogler 2009]

Protein in Rattus norvegicus: studied in [Gordon 1991, Gordon 1990, Fonseca 2008, Decrem 2009, Papageorgiou 2012]; with folate-deficiency induced hyperhomocysteinemia [Ebbesen 2005]; F12 (D3ZTE0) (coagulation factor XII precursor; Brown Norway strain, male rats injected with the activated beta-fragment of human beta-FXIIa) [Amfilochiadis 2008]
Natural substrates and products in Rattus norvegicus: prekallikrein + H2O -> kallikrein + kallikrein prepeptide [Decrem 2009]
Substrates and products in Rattus norvegicus: blood pressure and heart rate estimated in bioassay rats after intravenous bolus of the activated beta-fragment of human coagulation factor XIIa [Amfilochiadis 2008]; factor XI + H2O -> factor XIa + ? [Fonseca 2008]; prekallikrein + H2O -> kallikrein + kallikrein prepeptide (cleavage of a single peptide bond) [Decrem 2009]
Activators (+) in Rattus norvegicus: as with heparin, sulfated galactan from Gelidium crinale does not activate factor XII, while the polysaccharide from Botryocladia accidentalis activates factor XII in high concentrations [Fonseca 2008]
Inhibitors (-) in Rattus norvegicus: Ir-CPI (the recombinant Ixodes ricinus contact phase inhibitor, a Kunitz-type protein expressed by the salivary glands of the tick Ixodes ricinus, Ir-CPI inhibits the activation of contact system factors, and it prolongs the activated partial thromboplastin time in vitro. Effects of Ir-CPI in vivo are determined using both venous and arterial thrombosis models, overview. the effective antithrombotic dose of Ir-CPI did not promote bleeding or impair blood coagulation parameters) [Decrem 2009]
Specific activity in Rattus norvegicus: blood pressure and heart rate response to activated beta-form of human coagulation factor XIIa determined in bioassay rats, eliciting effects on plasma epinephrine and norepinephrine indicated, response to bradykinin tested, kininogen-deficient BNK strains and adrenal medullectomized rats included [Amfilochiadis 2008]
Function in Rattus norvegicus: physiological function (beta-FXIIa infusion into neurally intact, non-medicated, Brown Norway rats elicits a significant vasoconstrictor response) [Papageorgiou 2012]
Localisation in Rattus norvegicus: extracellular [Decrem 2009]
Source tissue in Rattus norvegicus: blood plasma (the high plasma titer of factor XII observed in estrogen-treated and prolactin-treated rats is caused by enhanced hepatic expression of both transcriptional and translational levels, as well as by increased secretion of factor XII) [Gordon 1991]; liver (major site of factor XII synthesis) [Gordon 1991]; hepatocyte cultured in serum-free medium [Gordon 1990]; blood [Amfilochiadis 2008, Fonseca 2008, Decrem 2009]; blood plasma [Papageorgiou 2012]
Subunits in Rattus norvegicus: x * 30000, SDS-PAGE [Papageorgiou 2012]
Molecular weight in Rattus norvegicus: 30000 Da (x * 30000, SDS-PAGE) [Papageorgiou 2012]
Application in Rattus norvegicus: medicine (folate-deficiency induced hyperhomocysteinemia reduces the functional activities of factors XII, X, and II. Folic acid supplementations restores) [Ebbesen 2005]; medicine (influence of blood coagulation factors on blood pressure analyzed, blood pressure and heart rate of bioassay rats studied after intravenous bolus of the activated beta-fragment of human coagulation factor XIIa) [Amfilochiadis 2008]; drug development (a contact phase inhibitor of FXIIa is an effective and safe antithrombotic agent in vivo) [Decrem 2009]
Names used in Rattus norvegicus: beta-FXIIa [Amfilochiadis 2008, Papageorgiou 2012]; coagulation factor XIIa [Amfilochiadis 2008]; factor XII [Fonseca 2008]; FXII [Fonseca 2008]; FXIIa [Decrem 2009]

Protein in Equus caballus / Gallus gallus: studied in [Vogler 2009]
Substrates and products in Equus caballus / Gallus gallus: surface-catalyzed conversion of the blood zymogen factor XII, i.e. FXII or Hageman factor, to the enzyme FXIIa vis autoactivation is not specific for anionic surfaces. Surface activation is moderated by the protein composition of the fluid phase in which FXII autoactivation occurs by what appears to be a protein adsorption-competition effect. Contact activation of plasma coagulation is potentiated by assembly of activation-complex proteins, i.e. FXII, FXI, prekallikrein, and high-molecular-weight kininogen, directly onto activating surfaces (procoagulants) through specific protein/surface interactions, method evaluation, modelling and value of modeling hypotheticals, adsorption and coagulation kinetics, overview [Vogler 2009]; prekallikrein + H2O -> kallikrein + kallikrein prepeptide [Vogler 2009]
Localisation in Equus caballus / Gallus gallus: extracellular [Vogler 2009]
Source tissue in Equus caballus / Gallus gallus: blood [Vogler 2009]
Names used in Equus caballus / Gallus gallus: factor XIIa [Vogler 2009]; FXIIa [Vogler 2009]

Protein in Cavia porcellus: studied in [Semba 1992]
Post-translational modification in Cavia porcellus: proteolytic modification (amino acid substitutions around the cleavage site might explain the difference in sensitivity to activation between the human and guinea pig molecules) [Semba 1992]

Protein in Mus musculus C57BL/6: C57BL/6 mice [Kraft 2010]

References:
[Davie 1979] Davie, E.W.; Fujikawa, K.; Kurachi, K.; Kisiel, W. The role of serine proteases in the blood coagulation cascade (1979), Adv. Enzymol. Relat. Areas Mol. Biol., 48, 277-318.
[Semba 1992] Semba, U.; Yamamoto, T.; Kunisada, T.; Shibuya, Y.; Tanase, S.; Kambara, T.; Okabe, H. Primary structure of guinea-pig Hageman factor: sequence around the cleavage site differs from the human molecule (1992), Biochim. Biophys. Acta, 1159, 113-121.
[Fujikawa 1977] Fujikawa, K.; Kurachi, K.; Davie, E.W. Characterization of bovine factor XIIa (activated Hageman factor) (1977), Biochemistry, 16, 4182-4188.
[Kisiel 1977] Kisiel, W.; Fujikawa, K.; Davie, E.W. Activation of bovine factor VII (proconvertin) by factor XIIa (activated Hageman factor) (1977), Biochemistry, 16, 4189-4194.
[Kurachi 1977] Kurachi, K.; Davie, E.W. Activation of human factor XI (plasma thromboplastin antecedent) by factor XIIa (activated Hageman factor) (1977), Biochemistry, 16, 5831-5839.
[Gordon 1991] Gordon, E.M.; Johnson, T.R.; Ramos, L.P.; Schmeidler-Sapiro, K.T. Enhanced expression of factor XII (Hageman factor) in isolated livers of estrogen- and prolacton-treated rats (1991), J. Lab. Clin. Med., 117, 353-358.
[Gordon 1990] Gordon, E.M.; Gallagher, C.A.; Johnson, T.R.; Blossey, B.K.; Ilan, J. Hepatocytes express blood coagulation factor XII (Hageman factor) (1990), J. Lab. Clin. Med., 115, 463-469.
[Fujikawa 1988] Fujikawa, K. Bovine Hageman factor and its fragments (1988), Methods Enzymol., 163, 54-68.
[Ebbesen 2005] Ebbesen, L.S.; Ingerslev, J. Folate deficiency-induced hyperhomocysteinemia attenuates, and folic acid supplementation restores, the functional activities of rat coagulation factors XII, X, and II (2005), J. Nutr., 135, 1836-1840.
[Amfilochiadis 2008] Amfilochiadis, A.A.; Backx, P.H.; Floras, J.S. Adrenomedullary catecholamine, pressor and chronotropic responses to human coagulation beta-FXIIa mediated by endogenous kinins (2008), J. Hypertens., 26, 61-69.
[Fonseca 2008] Fonseca, R.J.; Oliveira, S.N.; Melo, F.R.; Pereira, M.G.; Benevides, N.M.; Mourao, P.A. Slight differences in sulfation of algal galactans account for differences in their anticoagulant and venous antithrombotic activities (2008), Thromb. Haemost., 99, 539-545.
[Vogler 2009] Vogler, E.A.; Siedlecki, C.A. Contact activation of blood-plasma coagulation (2009), Biomaterials, 30, 1857-1869.
[Kraft 2010] Kraft, P.; Schwarz, T.; Pochet, L.; Stoll, G.; Kleinschnitz, C. COU254, a specific 3-carboxamide-coumarin inhibitor of coagulation factor XII, does not protect mice from acute ischemic stroke (2010), Exp. Transl. Stroke Med., 2, 5.
[Decrem 2009] Decrem, Y.; Rath, G.; Blasioli, V.; Cauchie, P.; Robert, S.; Beaufays, J.; Frere, J.M.; Feron, O.; Dogne, J.M.; Dessy, C.; Vanhamme, L.; Godfroid, E. Ir-CPI, a coagulation contact phase inhibitor from the tick Ixodes ricinus, inhibits thrombus formation without impairing hemostasis (2009), J. Exp. Med., 206, 2381-2395.
[Papageorgiou 2012] Papageorgiou, P.C.; Yeo, E.L.; Backx, P.H.; Floras, J.S. Activated plasma coagulation beta-factor XII-induced vasoconstriction in rats (2012), Clin. Sci., 122, 581-590.